IRS2 (Homo sapiens): relations recorded in PhosphoSitePlus

IRS2 has its phosphorylation controlled by CDK1 [PMID 18088087, 18220336, 18234856, 18491316, 18669648, 19276368 and 26 more]; PIM1 [PMID 15364919, 17494752, 18669648, 20736484, 21712546, 22251793 and 3 more].